Cort signalling
Organism: Homo sapiens
Source: CellChatDB v2

Ligand -> receptor pairs (+ joins subunits):
1. Cort (made or released through CYP11B1) -> NR3C1 (non-protein signaling; PMID 28116713)
2. Cort (made or released through CYP11B1) -> NR3C2 (non-protein signaling; PMID 28116713)

Ligand-side genes: CYP11B1 (Cytochrome P450 11B1, mitochondrial)
Receptor genes: NR3C1 (Glucocorticoid receptor); NR3C2 (Mineralocorticoid receptor)